Pathway: S-adenosyl-L-methionine biosynthesis
Organism: Maridesulfovibrio salexigens (strain ATCC 14822 / DSM 2638 / NCIMB 8403 / VKM B-1763) (Desulfovibrio salexigens)

Class: Amino-acid biosynthesis

Sub-pathway: S-adenosyl-L-methionine from L-methionine
Step 1 of 1: S-adenosylmethionine synthase, gene metK (Desal_1278), UniProt C6C1U5, EC 2.5.1.6
  L-methionine + ATP + H2O = S-adenosyl-L-methionine + phosphate + diphosphate [RHEA:21080]
  Cofactors: Mg(2+), K(+)
  Location: Cytoplasm
  Evidence for the pathway: by sequence model
